Operon: yfmA to yflT operon
Species: Bacillus subtilis 168
Database: SubtiWiki

Genes in order:
1. yfmA (BSU_07540): unknown
2. yflT (BSU_07550): unknown
